Binding at picrotoxin site, iGABAR chloride channel leads to Reduction, Ionotropic GABA receptor chloride channel conductance
Key event relationship 666, AOP-Wiki
Upstream event: Binding at picrotoxin site, iGABAR chloride channel
Downstream event: Reduction, Ionotropic GABA receptor chloride channel conductance

Taxa (evidence): human (high), zebrafish (high), rat (high), Drosophila melanogaster (high)

Part of:
- Binding to the picrotoxin site of ionotropic GABA receptors leading to epileptic seizures in adult brain (AOP 10)

Description:
Acting as the major inhibitory neurotransmitter receptors, the ionotropic GABA receptors (iGABARs) are ligand-gated ion channels (LGICs) (Carpenter et al. 2013). Upon binding of an agonist (e.g., GABA), the iGABAR opens and increases the intraneuronal concentration of chloride ions, thus hyperpolarizing the cell and inhibiting the transmission of the nerve action potential. iGABARs also contain many other modulatory binding pockets that differ from the agonist-binding site. The picrotoxin-binding site is a noncompetitive channel blocker site located at the cytoplasmic end of the transmembrane channel (Olsen 2015). Binding to this pocket blocks GABA-induced chloride current, hence reduces chloride conductance.

Biological plausibility:
The mechanisms for noncompetitive picrotoxin site binding-induced reduction in chloride conductance have been investigated intensively for several decades. The consensus has been reached with ample support of computational and experimental evidence. Noncompetitive channel blockers fit the 2' to 9' pore region forming hydrogen bonds with the T6' hydroxyl and hydrophobic interactions with A2', T6' and L9' alkyl substituents (Chen et al. 2006), which is the primary binding site in the chloride channel lumen lined by five TM2 segments, thereby blocking the channel. Recent evidence suggests that there also exists a secondary modulatory pocket at the interface between the ligand-binding domain and the transmembrane domain of the iGABAR (Carpenter et al. 2013). It is believed that the two mechanisms mediate the blockage of chloride conductance (Yoon et al. 1993; Carpenter et al. 2013).

Empirical evidence:
Numerous pharmacological and computational studies have lent strong support for this relationship. For instance, picrotoxin, applied intracellularly, was capable of blocking GABA-activated chloride current (Akaike et al. 1985). Recently, a computational study using homology modeling, docking and molecular dynamics simulation methods revealed that difference in binding affinity of fipronil with different iGABARs may lead to differential toxicity (potency) (Zheng et al. 2014).

Uncertainties and inconsistencies:
As a heteropentameric receptor, the iGABAR consists of five protein subunits arranged around a central pore that form an ion channel through the membrane. The subunits are drawn from a pool of 19 distinct gene products, including six alpha, three beta, and three gamma subunits. The high diversity of subunit genes, in combination with alternative splicing and editing, leads to an enormous variety and, consequently, variability in function and sensitivity. This constitutes the main source of uncertainties.

Quantitative understanding:
Is it known how much change in the first event is needed to impact the second? There is no study that quantitatively measured both receptor binding affinity and inhibition of chloride flux.
Are there known modulators of the response-response relationships? There is no known modulator that acts in between receptor binding and channel blocking, even though there are many binding sites other than the picrotoxin-binding sites that may affect chloride conductance.
Are there models or extrapolation approaches that help describe those relationships? No, however, there exist computational models based on 3D structure modeling that have been used to predict the binding affinity of ligands/chemicals at specific pockets of the ion channel (Yoon et al. 1993; Zheng et al. 2014).

Taxonomic applicability:
Due to the universal existence of iGABARs in the animal kingdom, it would be a very long list of studies that provide supporting evidence with regard to taxonomic applicability of this key event relationship. The following are two examples: Williams et al. (2011) determined the binding affinity of RDX to the picrotoxin-binding site and the blockage of GABAA receptor-mediated currents in the rat amygdala; Grolleau and Sattelle (2000) reported a complete blocking of inward current by 100 μM picrotoxin in the wild-type RDL (iGABAR) of Drosophila melanogaster.

References:
Akaike N. Hattori K, Oomura Y, Carpenter D0. 1985. Bicuculline and picrotoxin block γ-aminobutyric acid-gated Cl-conductance by different mechanisms. Experientia 41:70-71.
Carpenter TS, Lau EY, Lightstone FC. 2013. Identification of a possible secondary picrotoxin-binding site on the GABA(A) receptor. Chem Res Toxicol. 26(10):1444-54.
Chen L, Durkin KA, Casida J. 2006. Structural model for gamma-aminobutyric acid receptor noncompetitive antagonist binding: widely diverse structures fit the same site. Proc Natl Acad Sci USA, 103(13):5185-5190.
Grolleau F, Sattelle DB. 2000. Single channel analysis of the blocking actions of BIDN and fipronil on a Drosophila melanogaster GABA receptor (RDL) stably expressed in a Drosophila cell line. Br J Pharmacol. 130(8):1833-42.
Olsen RW. 2015. Allosteric ligands and their binding sites define γ-aminobutyric acid (GABA) type A receptor subtypes. Adv Pharmacol. 73:167-202.
Williams LR, Aroniadou-Anderjaska V, Qashu F, Finne H, Pidoplichko V, Bannon D I et al. 2011. RDX binds to the GABA(A) receptor-convulsant site and blocks GABA(A) receptor-mediated currents in the amygdala: a mechanism for RDX-induced seizures. Environ Health Perspect. 119(3):357-363.
Yoon KW, Covey DF, Rothman SM. 1993. Multiple mechanisms of picrotoxin block of GABA-induced currents in rat hippocampal neurons. J Physiol. 464:423-39.
Zheng N, Cheng J, Zhang W, Li W, Shao X, Xu Z, Xu X, Li Z. 2014. Binding difference of fipronil with GABA(A)Rs in fruitfly and zebrafish: Insights from homology modeling, docking, and molecular dynamics simulation studies. J Agric Food Chem. 62:10646-53.